Organism: Homo sapiens
Source: PhosphoSitePlus regulatory sites

Modified sites with a known effect (2):
- S49 phosphorylation: HKAELQGsDEDEHVR | domain Basic | function: activity, induced | PMID 9461343
- S133 phosphorylation: NAIRYIEsLQELLRE | domain HLH | function: activity, induced | PMID 9461343

Protein: MYF5 (myogenic factor 5)
Protein type: DNA-binding; Transcription factor
UniProt: P13349
